A drug

## Properties
- Formula: C164H252N44O55S
- Exact mass: 3749.7995
- Mol weight: 3752.08
- Type: Peptide
- Sequence: His Gly Asp Gly Ser Phe Ser Asp Glu Met Asn Thr Ile Leu Asp Asn Leu Ala Ala Arg Asp Phe Ile Asn Trp Leu Ile Gln Thr Lys Ile Thr Asp

## Efficacy
- Mucosal growth promotor, Glucagon-like peptide 2 receptor agonist

## Diseases
- Short bowel syndrome

## Targets
- GLP2R

This drug is Teduglutide (USAN/INN).
KEGG drug D06053
Also called: Teduglutide (genetical recombination) (JAN); Gattex (TN); Revestive (TN)

## Classification
- Anatomical Therapeutic Chemical (ATC) classification > A ALIMENTARY TRACT AND METABOLISM > A16 OTHER ALIMENTARY TRACT AND METABOLISM PRODUCTS > A16A OTHER ALIMENTARY TRACT AND METABOLISM PRODUCTS > A16AX Various alimentary tract and metabolism products > A16AX08 Teduglutide
- USP drug classification > Gastrointestinal Agents > Gastrointestinal Agents, Other > Teduglutide
- Therapeutic category of drugs in Japan > 2  Agents affecting individual organs > 24  Hormones > 249  Miscellaneous > 2499  Others
- Target-based classification of drugs > G Protein-coupled receptors > Secretin receptor family > Glucagon > GLP2R
- New drug approvals in the USA [br08319.html] > New molecular entities and new therapeutic biological products
- New drug approvals in Europe [br08329.html] > European public assessment reports (EPAR) authorised medicine
- New drug approvals in Japan [br08318.html] > Drugs with new active ingredients
- New drug approvals in the USA, Europe and Japan [br08328.html] > Approval dates by FDA, EMA and PMDA

## Comment
- Human glucagon-like peptide 2 (GLP-2) analog
- Treatment of intestinal diseases characterized by chemical or surgical damage of the intestinal epithelium such as Short Bowel Syndrome (SBS) or damage to the intestinal epithelium due to disease
- Therapeutic category: 2499
- ATC code: A16AX08
- Product: D06053<JP/US>

## Cross-references
- CAS: 197922-42-2
- PubChem: 47207711
